Subunit: IL17RA
Organism: Homo sapiens

Complexes listed under this subunit:
1. IL17RA, IL17F x2 [PDB; PDB:3jvf]
2. IL17A x4, IL17RA x2 [PDB; PDB:7uwm, PDB:4hsa]
3. IL17A x2, IL17RA x2, IL17F x2 [PDB; PDB:5nan]
4. IL17RA x2, IL25 x2, IL17RB x2 [PDB; PDB:7uwl]
5. IL17A x4, IL17RC, IL17RA x2 [PDB; PDB:7zan, PDB:7uwn]
6. IL17_receptor_AB: IL17RA, IL17RB [CellChatDB, CellPhoneDB, Cellinker, Guide2Pharma]
7. IL17_receptor_AE: IL17RE, IL17RA [CellChatDB, CellPhoneDB, Cellinker, Guide2Pharma, ICELLNET; PMID 24011563]
8. IL17R complex: IL17RC, IL17RA [CellChatDB, CellPhoneDB, Cellinker, Guide2Pharma, ICELLNET, SIGNOR; PMID 24011563]
9. Interleukin-17C receptor-ligand complex: TRAF3IP2 x4, IL17RE x2, IL17RA x2, IL17C x4 [ComplexPortal; PMID 32174926, 28254169, 30356086, 34293699, 14755292, 37263138]
10. Interleukin-17B receptor-ligand complex: TRAF3IP2 x4, IL17RA x2, IL17RB x2, IL17B x2 [ComplexPortal; PMID 32373132, 31745337, 30770417, 28254169, 35863378, 14755292]
11. Interleukin-17A receptor-ligand complex: TRAF3IP2 x4, IL17A x4, IL17RC x2, IL17RA x2 [ComplexPortal; PMID 31745337, 28254169, 34863654, 14755292, 36260993, 32696476, 20383173, 23023676; PDB:7ZAN]
12. Interleukin-25 receptor-ligand complex: TRAF3IP2 x4, IL17RA x2, IL25 x2, IL17RB x2 [ComplexPortal; PMID 38045694, 33485651, 31745337, 28254169, 35863378, 14755292, 30738055; PDB:7UWK, PDB:7UWL, PDB:7UWJ]
13. Interleukin-17F receptor-ligand complex: TRAF3IP2 x4, IL17RC x2, IL17RA x2, IL17F x4 [ComplexPortal; PMID 31745337, 19838198, 28254169, 34863654, 14755292, 36260993, 23023676; PDB:3JVF, PDB:6HG9, PDB:6HG4]
14. Interleukin-17A-F receptor-ligand complex: TRAF3IP2 x4, IL17A x2, IL17RC x2, IL17RA x2, IL17F x2 [ComplexPortal; PMID 31745337, 19838198, 28254169, 34863654, 14755292, 36260993, 20383173, 23023676; PDB:5N92, PDB:5NAN]